MNXR203564: reaction in the MetaNetX namespace

Reaction: S-adenosyl-L-homocysteine (MNXM1102167) + altemicidin (MNXM1411966) + H(+) (MNXM1) = S-adenosyl-L-methionine (MNXM1363767) + demethylaltemicidin (MNXM1412132)
Mass and charge balanced.
Compounds:
- S-adenosyl-L-homocysteine (MNXM1102167; chebi:57856), C14H20N6O5S, charge 0, SMILES NC1=NC=NC2=C1N=CN2[C@@H]1O[C@H](CSCC[C@H]([NH3+])C(=O)[O-])[C@@H](O)[C@H]1O
- altemicidin (MNXM1411966; chebi:232089), C13H19N4O7S, charge -1, SMILES CN1C=C(C(N)=O)[C@@H]2C[C@H](O)[C@@](NC(=O)CS(N)(=O)=O)(C(=O)[O-])[C@@H]2C1
- H(+) (MNXM1; mnx:PROTON), H, charge 1, SMILES [H+]
- S-adenosyl-L-methionine (MNXM1363767; chebi:59789), C15H23N6O5S, charge 1, SMILES C[S+](CC[C@H]([NH3+])C(=O)[O-])C[C@H]1O[C@@H](N2C=NC3=C2N=CN=C3N)[C@H](O)[C@@H]1O
- demethylaltemicidin (MNXM1412132; chebi:232322), C12H17N4O7S, charge -1, SMILES NC(=O)C1=CNC[C@@H]2[C@H]1C[C@H](O)[C@@]2(NC(=O)CS(N)(=O)=O)C(=O)[O-]

The same reaction in each source database:
- Rhea 82403: demethylaltemicidin + S-adenosyl-L-methionine = altemicidin + S-adenosyl-L-homocysteine + H(+)
